Organism: Homo sapiens

Regulation collected from pathway and interaction resources:
1. FOXP3 (Forkhead box protein P3) regulates transcription of [this gene product] [HTRIdb; PMID 20554955]

Intercellular roles and location: cell surface, intracellular, plasma membrane, tight junction, transmembrane

Target: CLDND1
Identifier: Q9NY35
Protein name: Claudin domain-containing protein 1